NIP
Type: synthetic organic

Targets:
- β1-adrenoceptor [ADRB1] (antagonist; pKi 8.4; human; PMID 10079020)
- β2-adrenoceptor [ADRB2] (antagonist; pKi 7.5; human; PMID 10079020)